GLO3 (SGD:S000000924)
Organism: Saccharomyces cerevisiae S288C
Type: Gene Ontology causal activity model

Annotated activities:
- GLO3 has GTPase activator activity [direct assay: PMID 9927415]
- GLO3 acts in retrograde vesicle-mediated transport, Golgi to endoplasmic reticulum [mutant phenotype: PMID 9927415]
- GLO3 acts in COPI coating of Golgi vesicle [direct assay: PMID 15254269]
- GLO3 acts in endoplasmic reticulum to Golgi vesicle-mediated transport [mutant phenotype: PMID 9927415]
- GLO3 has zinc ion binding [automatically integrated combinatorial: PMID 30358795]
Other statements:
- GLO3 (located in COPI-coated vesicle) [direct assay: PMID 15254269]
- GLO3 (part of COPI vesicle coat) [physical interaction: PMID 15254269]